# NOC2-NOC3 pre-ribosome maturation complex
Organism: Saccharomyces cerevisiae S288C
Complex Portal accession: CPX-1734
Also called: Noc2p/Noc3p; Noc2p-Noc3p

Associates with 66S pre-ribosomes and is mainly nucleoplasmic. Required for intranuclear movement and maturation of ribosomal precursor particles.

Gene Ontology: ribosomal large subunit biogenesis (GO:0042273); Noc2p-Noc3p complex (GO:0030691); nucleoplasm (GO:0005654)

Components:
- NOC2 (Nucleolar complex protein 2, UniProt P39744)
- NOC3 (Nucleolar complex-associated protein 3, UniProt Q07896)

Evidence: physical interaction evidence used in manual assertion (ECO:0000353); intact:EBI-1166282
References: PMID 11371346